A biochemical reaction

Equation:
S-Alkyl-thiohydroximate + H2O <=> Thiohydroximic acid + Pyruvate + Ammonia

Compounds:
  H2O (C00001, H2O)
  Ammonia (C00014, NH3)
  Pyruvate (C00022, C3H4O3)
  Thiohydroximic acid (C17261, CH2NOSR)
  S-Alkyl-thiohydroximate (C17262, C4H7N2O3SR)

Substrate-product pairs:
  Pyruvate / S-Alkyl-thiohydroximate (RC00488)
  Thiohydroximic acid / S-Alkyl-thiohydroximate (RC02265)

This reaction is S-thiohydroximoyl-L-cysteine thiohydroximate-lyase (deaminating; pyruvate-forming).
KEGG reaction R08686

Enzymes:
  (EC 4.4.1.-)

Orthologs:
  S-alkyl-thiohydroximate lyase SUR1 (SUR1, RTY, K11819): Arabidopsis SUR1

Comment:
  general reaction (see R08170, R08654, R08660 and R08667)
